1alpha-hydroxytestosterone (cpd33822) in ModelSEED biochemistry

formula C19H28O3, charge 0, mass 304.428; SMILES C[C@]12CC[C@H]3[C@@H](CC=C4CC(=O)C[C@H](O)[C@@]43C)[C@@H]1CC[C@@H]2O; InChIKey DKILQCOUMYCAHC-LOVVWNRFSA-N

Synonyms: (1alpha,17beta)-1,17-dihydroxyandrost-4-en-3-one; 1alpha,17beta-dihydroxyandrost-4-en-3-one

MetaCyc CPD-18923; ChEBI 132358

Formed in:
- O2 + 2 H+ + Testosterone + 2 Reduced-ferredoxins <=> H2O + 2 Oxidized-ferredoxins + 1alpha-hydroxytestosterone (rxn40882, EC 1.14.15.19)
- O2 + 2 H+ + Testosterone + 2 reduced [2Fe-2S]-[ferredoxin] <=> H2O + 1alpha-hydroxytestosterone + 2 oxidized [2Fe-2S]-[ferredoxin] (rxn52941)